SynGO synapse annotation of Lama4
Organism: Mus musculus
Type: Gene Ontology causal activity model
Rationale: Fig.3: - "Three laminin α chains (α2, α4, and α5) were present at synaptic sites, but each had a distinct distribution. The α2 chain was codistributed with γ1, being present in the extrasynaptic, primary cleft, junctional fold, and Schwann cell BLs (...). The α4 chain was present in Schwann cell and primary cleft BLs, but was absent from extrasynaptic BL and from the BL of junctional folds (...). In contrast, α5 was present in both primary cleft and junctional fold BLs, but was absent from extrasynaptic and Schwann cell BLs (...)." - "Together, these observations reveal that ... α2, α4, α5, β2, and γ1 in the primary cleft (laminins 4, 9, and 11); ..." 11/12/2017 Pim - The techniques used are insufficient to resolve the SC. However, laminins are well established components of the extracellular matrix. Colocalization with nAChRs in the NMJ can be safely inferred to represent SC localization. This is supported by author intent (see text above).. Experimental description: "Mice deficient in laminin β2 and littermate controls were generated and genotyped as described by Noakes et al. (1995a)."

Annotated activities:
1. activity of Lama4 [confocal microscopy, immunodetection assay: PMID 9396756]
   occurs in: synaptic cleft (part of neuromuscular junction) [PMID 9396756]

Gene products: Lama4